Lanperisone hydrochloride (JAN)
KEGG drug D01848
Also called: NK 433

Properties
Formula: C15H18F3NO. HCl
Exact mass: 321.1107
Mol weight: 321.76

Efficacy
Muscle relaxant

Cross-references
CAS: 116287-13-9
PubChem: 7848910
ChEBI: 31762
LigandBox: D01848
